# (2S)-methylmalonyl-CoA:malonyl-CoA malonyltransferase (narbonolide forming)
KEGG reaction R06459

Equation
6 (S)-Methylmalonyl-CoA + Malonyl-CoA + 5 NADPH + 5 H+ <=> Narbonolide + 7 CoA + 7 CO2 + 5 NADP+ + 2 H2O

Compounds
* H2O (C00001, H2O)
* NADPH (C00005, C21H30N7O17P3)
* NADP+ (C00006, C21H29N7O17P3)
* CoA (C00010, C21H36N7O16P3S)
* CO2 (C00011, CO2)
* H+ (C00080, H)
* Malonyl-CoA (C00083, C24H38N7O19P3S)
* (S)-Methylmalonyl-CoA (C00683, C25H40N7O19P3S)
* Narbonolide (C11997, C20H32O5)

Substrate-product pairs
* NADPH / NADP+ (RC00001)
* CoA / Malonyl-CoA (RC00004)
* CoA / (S)-Methylmalonyl-CoA (RC00004)
* (S)-Methylmalonyl-CoA / Narbonolide (RC02828)
* (S)-Methylmalonyl-CoA / Narbonolide (RC02829)
* (S)-Methylmalonyl-CoA / Narbonolide (RC02830)
* (S)-Methylmalonyl-CoA / Narbonolide (RC02910)
* Malonyl-CoA / Narbonolide (RC02911)
* (S)-Methylmalonyl-CoA / Narbonolide (RC02915)
* (S)-Methylmalonyl-CoA / Narbonolide (RC03330)

Pathways
* Biosynthesis of 12-, 14- and 16-membered macrolides (map00522)
* Metabolic pathways (map01100)
* Biosynthesis of secondary metabolites (map01110)

Modules
* Pikromycin/methymycin biosynthesis, methylmalonyl-CoA + malonyl-CoA => narbonolide/10-deoxymethynolide => pikromycin/methymycin (M00776)

Enzymes
* narbonolide synthase (EC 2.3.1.240)

Orthologs
* narbonolide/10-deoxymethynolide synthase (pikAI, K16000)
* narbonolide/10-deoxymethynolide synthase (pikAII, K16001)
* narbonolide/10-deoxymethynolide synthase (pikAIII, K16002)
* narbonolide synthase (pikAIV, K16003)

Comment
* type I polyketide synthase, PikA1-4

Cross-references
* RHEA: 42847
